Source: MiMeDB, the Microbial Metabolites Database

Reactions (main precursor => main product):
L-Serine => Cytidine monophosphate; enzyme: CDP-diacylglycerol--serine O-phosphatidyltransferase; found in 1 microbe, among them Escherichia coli; source PathBank

Reaction type: Transfer of CDP-diacylglycerol--serine O-phosphatidyl group